UDP-4-deoxy-4-formamido-beta-L-arabinose biosynthesis in Pseudomonas fluorescens (strain Pf0-1)

Class: Nucleotide-sugar biosynthesis

Sub-pathway: UDP-4-deoxy-4-formamido-beta-L-arabinose from UDP-alpha-D-glucuronate
Step 1 of 3: Bifunctional polymyxin resistance protein ArnA, gene arnA (Pfl01_2843), UniProt Q3KCC1, EC 2.1.2.13, 1.1.1.305
  UDP-alpha-D-glucuronate + NAD(+) = UDP-beta-L-threo-pentopyranos-4-ulose + CO2 + NADH [RHEA:24702]
  UDP-4-amino-4-deoxy-beta-L-arabinose + (6R)-10-formyltetrahydrofolate = UDP-4-deoxy-4-formamido-beta-L-arabinose + (6S)-5,6,7,8-tetrahydrofolate + H(+) [RHEA:24706]
  Function: Bifunctional enzyme that catalyzes the oxidative decarboxylation of UDP-glucuronic acid (UDP-GlcUA) to UDP-4-keto-arabinose (UDP-Ara4O) and the addition of a formyl group to UDP-4-amino-4-deoxy-L-arabinose (UDP-L-Ara4N) to form UDP-L-4-formamido-arabinose (UDP-L-Ara4FN). The modified arabinose is attached to lipid A and is required for resistance to polymyxin and cationic antimicrobial peptides.
  Evidence for the pathway: by sequence model
Step 2 of 3: UDP-4-amino-4-deoxy-L-arabinose--oxoglutarate aminotransferase, gene arnB (Pfl01_2841), UniProt Q3KCC3, EC 2.6.1.87
  UDP-4-amino-4-deoxy-beta-L-arabinose + 2-oxoglutarate = UDP-beta-L-threo-pentopyranos-4-ulose + L-glutamate [RHEA:24710]
  Cofactors: pyridoxal 5'-phosphate
  Evidence for the pathway: by sequence model
Step 3 of 3: Bifunctional polymyxin resistance protein ArnA, gene arnA (Pfl01_2843), UniProt Q3KCC1, EC 2.1.2.13, 1.1.1.305
  UDP-alpha-D-glucuronate + NAD(+) = UDP-beta-L-threo-pentopyranos-4-ulose + CO2 + NADH [RHEA:24702]
  UDP-4-amino-4-deoxy-beta-L-arabinose + (6R)-10-formyltetrahydrofolate = UDP-4-deoxy-4-formamido-beta-L-arabinose + (6S)-5,6,7,8-tetrahydrofolate + H(+) [RHEA:24706]
  Function: Bifunctional enzyme that catalyzes the oxidative decarboxylation of UDP-glucuronic acid (UDP-GlcUA) to UDP-4-keto-arabinose (UDP-Ara4O) and the addition of a formyl group to UDP-4-amino-4-deoxy-L-arabinose (UDP-L-Ara4N) to form UDP-L-4-formamido-arabinose (UDP-L-Ara4FN). The modified arabinose is attached to lipid A and is required for resistance to polymyxin and cationic antimicrobial peptides.
  Evidence for the pathway: by sequence model
